Organism: Homo sapiens
Source: UniProt tissue, tissue

Members (7):
COL13A1, CYP27A1, FBN2, IMPG2, OLFM3, SLC15A4, USH2A

Category: Neural retina